Curated chemical-gene interactions, Comparative Toxicogenomics Database
Organism: Homo sapiens

The compound results in decreased expression of mRNA:
- MIR409, MIR668 (PMID 34166751)

Interactions in context:
- [the compound results in decreased expression of MIR409 mRNA] which results in decreased expression of DIO3 mRNA (PMID 34166751)
- [the compound results in decreased expression of MIR409 mRNA] which results in decreased expression of DIO3 protein (PMID 34166751)
- [the compound results in decreased expression of MIR668 mRNA] which results in decreased expression of DIO3 mRNA (PMID 34166751)
- [the compound binds to MYC gene] which results in increased susceptibility to Gemcitabine (PMID 23681918)

Compound: Oligonucleotides (MeSH D009841)
